Pathway: alpha-ribazole biosynthesis
Organism: Leptospira interrogans serogroup Icterohaemorrhagiae serovar Lai (strain 56601)

Class: Nucleoside biosynthesis

Sub-pathway: alpha-ribazole from 5,6-dimethylbenzimidazole
Step 1 of 2: Nicotinate-nucleotide--dimethylbenzimidazole phosphoribosyltransferase, gene cobT (LA_4204), UniProt Q8EYK9, EC 2.4.2.21
  5,6-dimethylbenzimidazole + nicotinate beta-D-ribonucleotide = alpha-ribazole 5'-phosphate + nicotinate + H(+) [RHEA:11196]
  Evidence for the pathway: by sequence model
